Bifunctional lysine-specific demethylase and histidyl-hydroxylase NO66 (gene NO66, UniProt Q9H6W3, HMDBP11864, locus 14q24.3); also called 60S ribosomal protein L8 histidine hydroxylase, Histone lysine demethylase NO66, Myc-associated protein with JmjC domain, Nucleolar protein 66, Ribosomal oxygenase NO66, hsNO66, ROX

Organism: Homo sapiens
EC: 1.14.11.27, 1.14.11.79
Specific function: Oxygenase that can act as both a histone lysine demethylase and a ribosomal histidine hydroxylase. Specifically demethylates 'Lys-4' (H3K4me) and 'Lys-36' (H3K36me) of histone H3, thereby playing a central role in histone code. Preferentially demethylates trimethylated H3 'Lys-4' (H3K4me3) and monomethylated H3 'Lys-4' (H3K4me1) residues, while it has weaker activity for dimethylated H3 'Lys-36' (H3K36me2). Also catalyzes the hydroxylation of 60S ribosomal protein L8 on 'His-216'. Acts as a regulator of osteoblast differentiation via its interaction with SP7/OSX by demethylating H3K4me and H3K36me, thereby inhibiting SP7/OSX-mediated promoter activation (By similarity). May also play a role in ribosome biogenesis and in the replication or remodeling of certain heterochromatic region. Participates in MYC-induced transcriptional activation.

Reactions
Protein N(6),N(6)-dimethyl-L-lysine + Oxoglutaric acid + Oxygen = protein N(6)-methyl-L-lysine + Succinic acid + Formaldehyde + CO(2) (experimental data)
Protein N(6)-methyl-L-lysine + Oxoglutaric acid + Oxygen = protein L-lysine + Succinic acid + Formaldehyde + CO(2) (experimental data)
L-histidine-[60S ribosomal protein L8] + Oxoglutaric acid + Oxygen = (3S)-3-hydroxy-L-histidine-[60S ribosomal protein L8] + Succinic acid + CO(2) (experimental data)

Associated metabolites
Oxoglutaric acid; Oxygen; Succinic acid; Formaldehyde

Gene Ontology
Biological process: negative regulation of transcription, DNA-dependent; negative regulation of osteoblast differentiation; transcription, DNA-dependent
Cellular component: nucleolus; nucleoplasm; nucleus
Molecular function: iron ion binding; oxidoreductase activity, acting on single donors with incorporation of molecular oxygen, incorporation of two atoms of oxygen; histone demethylase activity (H3-K36 specific); histone demethylase activity (H3-K4 specific)